FOB1 (SGD:S000002517)
Organism: Saccharomyces cerevisiae S288C
Type: Gene Ontology causal activity model

Annotated activities:
- FOB1 acts in maintenance of rDNA [PMID 23593017]
- FOB1 acts in protein localization to nucleolar rDNA repeats [PMID 19362534]
- FOB1 acts in chromatin organization [PMID 26951198]
- FOB1 acts in negative regulation of DNA replication [PMID 14645529]
- FOB1 acts in positive regulation of DNA recombination [PMID 25822194]
- FOB1 acts in DNA recombination [PMID 9078378]
- FOB1 acts in replication fork arrest at rDNA repeats [PMID 26951198]
- FOB1 acts in chromosome segregation [PMID 16769819]
- FOB1 acts in maintenance of DNA repeat elements [PMID 16507999]
- FOB1 acts in rDNA heterochromatin formation [PMID 12923057]
- FOB1 acts in rDNA chromatin condensation [PMID 18923139]
- FOB1 has rDNA spacer replication fork barrier binding [PMID 14645529]
- FOB1 has zinc ion binding [PMID 30358795]
Other statements:
- FOB1 (located in nucleolus) [PMID 10230397]
- FOB1 (located in rDNA heterochromatin) [PMID 22362748]